Organism: Schizosaccharomyces pombe
Source: Gene Ontology annotations (PomBase)

Activated targets (1):
- cdc10 (SPBC336.12c), DNA-binding transcription factor, MBF transcription factor complex subunit Cdc10: target of transcription coactivator activity, direct assay, PMID 7588609

Repressed targets (2):
- rec8 (SPBC29A10.14), meiotic cohesin complex kleisin subunit Rec8: target of negative regulation of transcription by RNA polymerase II, mutant phenotype, PMID 14648198
- rec11 (SPCC4E9.01c), meiotic cohesin complex STAG protein Rec11: target of negative regulation of transcription by RNA polymerase II, mutant phenotype, PMID 14648198

Regulon: rep2 regulon
Regulator gene: SPBC2F12.11c, transcriptional activator MBF subunit Rep2
